Organism: Mus musculus

Receptors in cell-cell communication lists:
- Folr1 (Folate receptor alpha): listed by MEBOCOST; metabolite transporter

Ligand: 5-Methyltetrahydrofolic acid